Pathway: dTTP biosynthesis
Organism: Bordetella parapertussis (strain 12822 / ATCC BAA-587 / NCTC 13253)

Class: Pyrimidine metabolism

Member: Thymidylate synthase, gene thyA (BPP0787), UniProt Q7W1A9, EC 2.1.1.45
  dUMP + (6R)-5,10-methylene-5,6,7,8-tetrahydrofolate = 7,8-dihydrofolate + dTMP [RHEA:12104]
  Location: Cytoplasm
  Evidence for the pathway: by sequence model
